Organism: Streptococcus equi subsp. zooepidemicus H70
EC: 6.3.4.16, 6.3.5.5
Domains: CPSase_L_D2 (PF02786), CPSase_L_D3 (PF02787), MGS (PF02142)

Associated metabolites:
Carbamoyl

Pathways:
Alanine, aspartate and glutamate metabolism (map00250); Biosynthesis of cofactors (map01240); L-arginine biosynthesis; Pyrimidine metabolism (map00240); UMP biosynthesis via de novo pathway

Gene Ontology:
Biological process: arginine biosynthetic process; 'de novo' UMP biosynthetic process
Molecular function: metal ion binding; ATP binding; carbamoyl-phosphate synthase (glutamine-hydrolyzing) activity

References:
PMID 19325880

Protein: Carbamoyl-phosphate synthase large chain (gene CARB, UniProt C0MEH1, HMDBP12561); also called Carbamoyl-phosphate synthetase ammonia chain